CMP-N-acetylneuraminate + nLc6Cer <=> CMP + VI3NeuAc-nLc6Cer
KEGG reaction R06037

Equation:
CMP-N-acetylneuraminate + nLc6Cer <=> CMP + VI3NeuAc-nLc6Cer

Pathways:
* Glycosphingolipid biosynthesis - lacto and neolacto series (map00601)

Enzymes:
* 2.4.99.11 Deleted entry (EC 2.4.3.6)

Orthologs:
* N-acetyllactosaminide alpha-2,3-sialyltransferase (sialyltransferase 10) (ST3GAL6, K03792): human ST3GAL6
